Microbial metabolism in diverse environments (part 8 of 14)
KEGG reference pathway map01120

## Further reactions
Reaction R03925: (S)-Allantoin <=> (R)(-)-Allantoin [EC 5.1.99.3]. Catalysed by allantoin racemase (hpxA, K16841).
Links 5-Hydroxy-2-oxo-4-ureido-2,5-dihydro-1H-imidazole-5-carboxylate and (R)(-)-Allantoin. Reaction R06605: 5-Hydroxy-2-oxo-4-ureido-2,5-dihydro-1H-imidazole-5-carboxylate + H+ <=> (R)(-)-Allantoin + CO2.
Urate <=> 5-Hydroxyisourate. Reaction R09514: Urate + NADH + H+ + Oxygen <=> 5-Hydroxyisourate + NAD+ + H2O [EC 1.14.13.113]. Catalysed by FAD-dependent urate hydroxylase (hpxO, K16839); FAD-dependent urate hydroxylase (hpyO, K22879).
3-Methylxanthine <=> Xanthine. Reaction R07968: 3-Methylxanthine + NADPH + H+ + Oxygen <=> Xanthine + NADP+ + Formaldehyde + H2O [EC 1.14.13.179]. Catalysed by methylxanthine N3-demethylase (ndmB, K21723).
Links Theobromine and Formaldehyde + 3-Methylxanthine. Reaction R07964: Theobromine + NADPH + H+ + Oxygen <=> 3-Methylxanthine + NADP+ + Formaldehyde + H2O [EC 1.13.12.-].
Links Caffeine and Formaldehyde + Theophylline. Reaction R07971: Caffeine + NADH + H+ + Oxygen <=> Theophylline + NAD+ + Formaldehyde + H2O [EC 1.13.12.-].
Theophylline <=> 3-Methylxanthine. Reaction R07973: Theophylline + NADH + H+ + Oxygen <=> 3-Methylxanthine + NAD+ + Formaldehyde + H2O [EC 1.14.13.178]. Catalysed by methylxanthine N1-demethylase (ndmA, K21722).
Theophylline <=> 3-Methylxanthine. Reaction R07974: Theophylline + NADPH + H+ + Oxygen <=> 3-Methylxanthine + NADP+ + Formaldehyde + H2O [EC 1.14.13.178]. Catalysed by methylxanthine N1-demethylase (ndmA, K21722).
Theophylline <=> 1-Methylxanthine. Reaction R07975: Theophylline + NADH + H+ + Oxygen <=> 1-Methylxanthine + NAD+ + Formaldehyde + H2O [EC 1.14.13.179]. Catalysed by methylxanthine N3-demethylase (ndmB, K21723).
1-Methylxanthine <=> Xanthine. Reaction R07969: 1-Methylxanthine + NADH + H+ + Oxygen <=> Xanthine + NAD+ + Formaldehyde + H2O [EC 1.14.13.178]. Catalysed by methylxanthine N1-demethylase (ndmA, K21722).
1-Methylxanthine <=> Xanthine. Reaction R07970: 1-Methylxanthine + NADPH + H+ + Oxygen <=> Xanthine + NADP+ + Formaldehyde + H2O [EC 1.14.13.178]. Catalysed by methylxanthine N1-demethylase (ndmA, K21722).
Theophylline <=> 1-Methylxanthine. Reaction R07976: Theophylline + NADPH + H+ + Oxygen <=> 1-Methylxanthine + NADP+ + Formaldehyde + H2O [EC 1.14.13.179]. Catalysed by methylxanthine N3-demethylase (ndmB, K21723).
Links Caffeine and Formaldehyde + Theophylline. Reaction R07972: Caffeine + NADPH + H+ + Oxygen <=> Theophylline + NADP+ + Formaldehyde + H2O [EC 1.13.12.-].
Caffeine <=> 1,3,7-Trimethyluric acid. Reaction R07980: Caffeine + Ubiquinone + H2O <=> 1,3,7-Trimethyluric acid + Ubiquinol [EC 1.17.5.2]. Catalysed by caffeine dehydrogenase subunit alpha (cdhA, K21673); caffeine dehydrogenase subunit beta (cdhB, K21674); caffeine dehydrogenase subunit gamma (cdhC, K21675).
1,3,7-Trimethyluric acid <=> 3,6,8-Trimethylallantoin. Reaction R07981: 1,3,7-Trimethyluric acid + Oxygen + 2 H2O <=> 3,6,8-Trimethylallantoin + CO2 + Hydrogen peroxide [EC 1.7.3.3]. Catalysed by urate oxidase (uaZ, K00365); urate oxidase / 2-oxo-4-hydroxy-4-carboxy-5-ureidoimidazoline decarboxylase (pucL, K16838).
Links 3,6,8-Trimethylallantoin and Glyoxylate + N-Methylurea + N,N'-Dimethylurea. Reaction R07982: 3,6,8-Trimethylallantoin + 2 H2O <=> N,N'-Dimethylurea + N-Methylurea + Glyoxylate.
1,3,7-Trimethyluric acid <=> 1,3,7-Trimethyl-5-hydroxyisourate. Reaction R11153: 1,3,7-Trimethyluric acid + NADH + H+ + Oxygen <=> 1,3,7-Trimethyl-5-hydroxyisourate + NAD+ + H2O [EC 1.14.13.212]. Catalysed by 1,3,7-trimethyluric acid 5-monooxygenase (tmuM, K00492).
Dimethyl sulfide <=> Dimethyl sulfoxide. Reaction R09500: Dimethyl sulfide + 2 Ferricytochrome c2 + H2O <=> Dimethyl sulfoxide + 2 Ferrocytochrome c2 + 2 H+ [EC 1.8.2.4]. Catalysed by dimethylsulfide dehydrogenase subunit alpha (ddhA, K16964); dimethylsulfide dehydrogenase subunit beta (ddhB, K16965); dimethylsulfide dehydrogenase subunit gamma (ddhC, K16966).
Links Dimethyl sulfoxide and Dimethyl sulfone. Reaction R09498: Dimethyl sulfoxide + H2O + NAD+ <=> Dimethyl sulfone + NADH + H+ [EC 1.8.1.17]. Enzyme: dimethylsulfone reductase.
Dimethyl sulfide <=> Dimethyl sulfoxide. Reaction R09501: Dimethyl sulfide + Menaquinone + H2O <=> Dimethyl sulfoxide + Menaquinol [EC 1.8.5.3]. Catalysed by dimethyl sulfoxide reductase iron-sulfur subunit (dmsB, K00184); dimethyl sulfoxide reductase membrane subunit (dmsC, K00185); anaerobic dimethyl sulfoxide reductase subunit A (dmsA, K07306); anaerobic dimethyl sulfoxide reductase subunit B (dmsB, K07307); anaerobic dimethyl sulfoxide reductase subunit C (dmsC, K07308).
Acrylic acid <=> Propenoyl-CoA. Reaction R05509: Acetyl-CoA + Acrylic acid <=> Acetate + Propenoyl-CoA [EC 2.8.3.12]. Catalysed by glutaconate CoA-transferase, subunit A (gctA, K01039); glutaconate CoA-transferase, subunit B (gctB, K01040).
Acrylic acid <=> Acrylamide. Reaction R05551: Acrylic acid + Ammonia <=> Acrylamide + H2O [EC 3.5.1.4]. Catalysed by amidase (amiE, K01426).
Acrylamide <=> Acrylonitrile. Reaction R05379: Acrylamide <=> Acrylonitrile + H2O [EC 4.2.1.84]. Catalysed by nitrile hydratase subunit alpha (nthA, K01721); nitrile hydratase subunit beta (nthB, K20807).
Acrylonitrile <=> Acrylic acid. Reaction R05358: Acrylonitrile + 2 H2O <=> Acrylic acid + Ammonia [EC 3.5.5.7]. Catalysed by aliphatic nitrilase (K01502).
Reaction R13556: Acrylic acid <=> Propanoate [EC 1.3.-.-]. Catalysed by acrylate reductase flavoprotein subunit (ardA, K28483); acrylate reductase cytochrome subunit (ardB, K28484).
Sulfate <=> Adenylyl sulfate. Reaction R00530: ADP + Sulfate <=> Orthophosphate + Adenylyl sulfate [EC 2.7.7.5]. Catalysed by sulfate adenylyltransferase (ADP) / ATP adenylyltransferase (APA1_2, K00988); sulfate adenylyltransferase (ADP) / adenylylsulfatase (HINT4, K22966).
3'-Phosphoadenylyl sulfate <=> Adenylyl sulfate. Reaction R00508: 3'-Phosphoadenylyl sulfate + H2O <=> Adenylyl sulfate + Orthophosphate [EC 3.1.3.7]. Catalysed by 3'(2'), 5'-bisphosphate nucleotidase (cysQ, MET22, K01082); bifunctional oligoribonuclease and PAP phosphatase NrnA (nrnA, K06881); 3'(2'), 5'-bisphosphate nucleotidase / inositol polyphosphate 1-phosphatase (SAL, K15422); Golgi-resident PAP phosphatase (IMPAD1, IMPA3, K15759).
Sulfite <=> Sulfate. Reaction R00528: Sulfite + H2O + 2 Ferricytochrome c <=> Sulfate + 2 Ferrocytochrome c + 2 H+ [EC 1.8.2.1]. Catalysed by sulfite dehydrogenase (cytochrome) subunit B (sorB, K00386); sulfite dehydrogenase (cytochrome) subunit A (sorA, K05301).
Sulfite <=> Sulfate. Reaction R00533: Sulfite + Oxygen + H2O <=> Sulfate + Hydrogen peroxide [EC 1.8.3.1]. Catalysed by sulfite oxidase (SUOX, K00387).
Sulfite <=> Adenylyl sulfate. Reaction R05717: AMP + Sulfite + Glutathione disulfide <=> Adenylyl sulfate + 2 Glutathione [EC 1.8.4.9]. Catalysed by adenylyl-sulfate reductase (glutathione) (APR, K05907).
Sulfite <=> Sulfate. Reaction R11487: Sulfite + Quinone + H2O <=> Sulfate + Hydroquinone [EC 1.8.5.6]. Catalysed by sulfite dehydrogenase (quinone) subunit SoeA (soeA, K21307); sulfite dehydrogenase (quinone) subunit SoeB (soeB, K21308); sulfite dehydrogenase (quinone) subunit SoeC (soeC, K21309).
Reaction R01288: O-Succinyl-L-homoserine + Hydrogen sulfide <=> L-Homocysteine + Succinate [EC 2.5.1.48, 2.5.1.-]. Catalysed by cystathionine gamma-synthase (metB, K01739); O-succinylhomoserine sulfhydrylase (metZ, K10764).
Hydrogen sulfide <=> Sulfite. Reaction R10146: Sulfite + 3 NADH + 3 H+ <=> Hydrogen sulfide + 3 NAD+ + 3 H2O. Catalysed by anaerobic sulfite reductase subunit C (asrC, K00385); anaerobic sulfite reductase subunit A (asrA, K16950); anaerobic sulfite reductase subunit B (asrB, K16951).
Hydrogen sulfide <=> Polysulfide. Reaction R10152: n Hydrogen sulfide + n Quinone <=> Polysulfide + n Hydroquinone [EC 1.8.5.4]. Catalysed by sulfide:quinone oxidoreductase (sqr, K17218).
Polysulfide <=> Polysulfide + Hydrogen sulfide. Reaction R10390: Hydrogen + Polysulfide(n) <=> Hydrogen sulfide + Polysulfide(n-1) [EC 1.12.98.4]. Catalysed by sulfhydrogenase subunit alpha (hydA, K17993); sulfhydrogenase subunit delta (hydD, K17994); sulfhydrogenase subunit gamma (sulfur reductase) (hydG, K17995); sulfhydrogenase subunit beta (sulfur reductase) (hydB, K17996).
Hydrogen sulfide <=> Sulfur. Reaction R10419: Hydrogen sulfide + NAD+ <=> Sulfur + NADH + H+ [EC 1.8.1.18]. Catalysed by CoA-dependent NAD(P)H sulfur oxidoreductase (CoADR, K18367).
Sulfur <=> Hydrogen sulfide + Sulfite. Reaction R07365: 4 Sulfur + 4 H2O + Oxygen <=> 2 Hydrogen sulfide + 2 Sulfite [EC 1.13.11.55]. Catalysed by sulfur oxygenase/reductase (sor, K16952).
Hydrogen sulfide <=> Sulfur. Reaction R10438: Hydrogen sulfide + NADP+ <=> Sulfur + NADPH + H+ [EC 1.8.1.18]. Catalysed by CoA-dependent NAD(P)H sulfur oxidoreductase (CoADR, K18367).
Hydrogen sulfide <=> S-Sulfanylglutathione. Reaction R11929: Hydrogen sulfide + Glutathione + Quinone <=> S-Sulfanylglutathione + Hydroquinone [EC 1.8.5.8]. Catalysed by eukaryotic sulfide quinone oxidoreductase (SQOR, K22470).
S-Sulfanylglutathione <=> Sulfite. Reaction R08678: S-Sulfanylglutathione + Oxygen + H2O <=> Glutathione + Sulfite [EC 1.13.11.18]. Catalysed by sulfur dioxygenase (ETHE1, K17725).
Reaction R05609: Cyclohexa-1,5-diene-1-carbonyl-CoA <=> Cyclohexa-2,5-diene-1-carbonyl-CoA.
Reaction R05610: Cyclohexa-1,5-diene-1-carbonyl-CoA <=> Cyclohexa-1,4-diene-1-carbonyl-CoA.
Cyclohexa-1,5-diene-1-carbonyl-CoA <=> Cyclohex-1-ene-1-carbonyl-CoA. Reaction R09252: Cyclohex-1-ene-1-carbonyl-CoA + Electron-transferring flavoprotein <=> Cyclohexa-1,5-diene-1-carbonyl-CoA + Reduced electron-transferring flavoprotein [EC 1.3.8.10]. Catalysed by cyclohex-1-ene-1-carbonyl-CoA dehydrogenase (K19066).
3-Oxoadipate <=> 2-Maleylacetate. Reaction R02988: 3-Oxoadipate + NAD+ <=> 2-Maleylacetate + NADH + H+ [EC 1.3.1.32]. Catalysed by maleylacetate reductase (K00217).
3-Oxoadipate <=> 2-Maleylacetate. Reaction R02989: 3-Oxoadipate + NADP+ <=> 2-Maleylacetate + NADPH + H+ [EC 1.3.1.32]. Catalysed by maleylacetate reductase (K00217).
3-Oxoadipate <=> 3-Oxoadipyl-CoA. Reaction R02990: Succinyl-CoA + 3-Oxoadipate <=> Succinate + 3-Oxoadipyl-CoA [EC 2.8.3.6]. Catalysed by 3-oxoadipate CoA-transferase, alpha subunit (pcaI, K01031); 3-oxoadipate CoA-transferase, beta subunit (pcaJ, K01032).
Methanethiol <=> Hydrogen sulfide. Reaction R01851: Methanethiol + Oxygen + H2O <=> Hydrogen sulfide + Formaldehyde + Hydrogen peroxide [EC 1.8.3.4]. Catalysed by methanethiol oxidase (SELENBP1, K17285).
Methanethiol <=> Dimethyl sulfide. Reaction R09786: Dimethyl sulfide + Oxygen + NADH + H+ <=> Methanethiol + Formaldehyde + NAD+ + H2O [EC 1.14.13.131]. Catalysed by dimethyl-sulfide monooxygenase (dmoA, K16967).
Methanethiol <=> Dimethyl sulfide. Reaction R11546: S-Adenosyl-L-methionine + Methanethiol <=> S-Adenosyl-L-homocysteine + Dimethyl sulfide [EC 2.1.1.334]. Catalysed by methanethiol S-methyltransferase (mddA, K21310).
Methanol <=> Formaldehyde. Reaction R00605: Methanol + NAD+ <=> Formaldehyde + NADH + H+ [EC 1.1.1.244]. Catalysed by methanol dehydrogenase (mdh, K00093).
Methanol <=> Formaldehyde. Reaction R00608: Methanol + Oxygen <=> Formaldehyde + Hydrogen peroxide [EC 1.1.3.13]. Catalysed by alcohol oxidase (MOX, K17066).
Links Anthranilate and 2,3-Dihydroxybenzoate. Reaction R00980: Anthranilate + Oxygen + NADPH + H+ <=> 2,3-Dihydroxybenzoate + Ammonia + NADP+ [EC 1.14.13.35]. Enzyme: anthranilate 3-monooxygenase (deaminating).
Anthranilate <=> Anthraniloyl-CoA. Reaction R00982: ATP + Anthranilate + CoA <=> AMP + Diphosphate + Anthraniloyl-CoA [EC 6.2.1.32]. Catalysed by 2-aminobenzoate-CoA ligase (abmG, K08295).
Anthraniloyl-CoA <=> 2-Amino-5-oxocyclohex-1-enecarbonyl-CoA. Reaction R03998: Anthraniloyl-CoA + Oxygen + 2 NADH + 2 H+ <=> 2-Amino-5-oxocyclohex-1-enecarbonyl-CoA + H2O + 2 NAD+ [EC 1.14.13.40]. Catalysed by anthraniloyl-CoA monooxygenase (K09461).
Links 2-Amino-5-oxocyclohex-1-enecarbonyl-CoA and 1,4-Cyclohexanedione. Reaction R05546: 2-Amino-5-oxocyclohex-1-enecarbonyl-CoA + 2 H2O <=> 1,4-Cyclohexanedione + Ammonia + CO2 + CoA. Non-enzymatic.
Anthraniloyl-CoA <=> 2-Amino-5-oxocyclohex-1-enecarbonyl-CoA. Reaction R03999: Anthraniloyl-CoA + Oxygen + 2 NADPH + 2 H+ <=> 2-Amino-5-oxocyclohex-1-enecarbonyl-CoA + H2O + 2 NADP+ [EC 1.14.13.40]. Catalysed by anthraniloyl-CoA monooxygenase (K09461).
Links Anthraniloyl-CoA and Benzoyl-CoA. Reaction R05585: Anthraniloyl-CoA + 2 H+ <=> Benzoyl-CoA + Ammonia [EC 1.4.-.-].
Benzaldehyde <=> Benzoate. Reaction R01420: Benzaldehyde + NADP+ + H2O <=> Benzoate + NADPH + H+ [EC 1.2.1.7]. Enzyme: benzaldehyde dehydrogenase (NADP+).
Nitric oxide <=> Nitrous oxide. Reaction R02492: 2 Nitric oxide + NADH + H+ <=> Nitrous oxide + NAD+ + H2O [EC 1.7.1.14]. Catalysed by fungal nitric oxide reductase (CYP55, K15877).
Nitric oxide <=> Nitrous oxide. Reaction R09446: 2 Nitric oxide + NADPH + H+ <=> Nitrous oxide + NADP+ + H2O [EC 1.7.1.14]. Catalysed by fungal nitric oxide reductase (CYP55, K15877).
Nitric oxide <=> Nitrous oxide. Reaction R09808: Nitric oxide + Azide <=> Nitrous oxide + Nitrogen [EC 1.7.1.14]. Catalysed by fungal nitric oxide reductase (CYP55, K15877).
Nitric oxide <=> Nitrous oxide. Reaction R09809: Nitric oxide + Ammonia <=> Nitrous oxide + H2O [EC 1.7.1.14]. Catalysed by fungal nitric oxide reductase (CYP55, K15877).
Nitric oxide <=> Nitrogen. Reaction R09996: 2 Nitric oxide <=> Nitrogen + Oxygen. Catalysed by nitric oxide dismutase (nod, K27148).
Nitrogen <=> Ammonia. Reaction R05185: 16 ATP + Nitrogen + 8 Reduced ferredoxin + 8 H+ + 16 H2O <=> 16 Orthophosphate + 16 ADP + 8 Oxidized ferredoxin + 2 Ammonia + Hydrogen [EC 1.18.6.1]. Catalysed by nitrogenase delta subunit (anfG, K00531); nitrogenase molybdenum-iron protein alpha chain (nifD, K02586); nitrogenase iron protein NifH (nifH, K02588); nitrogenase molybdenum-iron protein beta chain (nifK, K02591).
Nitrogen <=> Ammonia. Reaction R05186: 16 ATP + Nitrogen + 4 Reduced flavodoxin + 16 H2O <=> 16 Orthophosphate + 16 ADP + 4 Oxidized flavodoxin + 2 Ammonia + Hydrogen [EC 1.19.6.1]. Enzyme: nitrogenase (flavodoxin).
Links Terephthalate and Benzoate. Reaction R07835: Terephthalate + H2O <=> Benzoate + Carbonic acid.
Thiosulfate <=> Sulfite. Reaction R01931: Thiosulfate + Cyanide ion <=> Sulfite + Thiocyanate [EC 2.8.1.1]. Catalysed by thiosulfate/3-mercaptopyruvate sulfurtransferase (TST, MPST, K01011); thiosulfate sulfurtransferase (glpE, K02439); thiosulfate sulfurtransferase (pspE, K03972).
Thiosulfate <=> Hydrogen sulfide. Reaction R10149: Thiosulfate + Menaquinol <=> Sulfite + Hydrogen sulfide + Menaquinone [EC 1.8.5.5]. Catalysed by thiosulfate reductase / polysulfide reductase chain A (phsA, psrA, K08352); thiosulfate reductase electron transport protein (phsB, K08353); thiosulfate reductase cytochrome b subunit (phsC, K08354).
Thiosulfate <=> Tetrathionate. Reaction R10150: Tetrathionate + 2 e- <=> 2 Thiosulfate. Catalysed by tetrathionate reductase subunit A (ttrA, K08357); tetrathionate reductase subunit B (ttrB, K08358); tetrathionate reductase subunit C (ttrC, K08359).
2-Dehydro-3-deoxy-L-galactonate <=> (4S)-4,6-Dihydroxy-2,5-dioxohexanoate. Reaction R11035: 2-Dehydro-3-deoxy-L-galactonate + NAD+ <=> (4S)-4,6-Dihydroxy-2,5-dioxohexanoate + NADH + H+ [EC 1.1.1.389]. Catalysed by 2-dehydro-3-deoxy-L-galactonate 5-dehydrogenase (K28749).
Parapyruvate <=> Pyruvate. Reaction R00008: Parapyruvate <=> 2 Pyruvate [EC 4.1.3.17]. Catalysed by 4-hydroxy-4-methyl-2-oxoglutarate aldolase (ligK, galC, K10218).
Carbamoyl phosphate <=> Ammonia + CO2. Reaction R00149: 2 ATP + Ammonia + CO2 + H2O <=> 2 ADP + Orthophosphate + Carbamoyl phosphate [EC 6.3.4.16]. Catalysed by carbamoyl-phosphate synthase (ammonia) (CPS1, K01948).
Carbamoyl phosphate <=> Ammonia + CO2. Reaction R00150: ATP + Ammonia + HCO3- <=> ADP + Carbamoyl phosphate + H2O [EC 2.7.2.2]. Catalysed by carbamate kinase (arcC, K00926).
D-Glucose 1-phosphate <=> UDP-glucose. Reaction R00289: UTP + D-Glucose 1-phosphate <=> Diphosphate + UDP-glucose [EC 2.7.7.64, 2.7.7.9]. Catalysed by UTP--glucose-1-phosphate uridylyltransferase (UGP2, galU, K00963); UDP-sugar pyrophosphorylase (USP, K12447); UTP---glucose-1-phosphate uridylyltransferase (cugP, K28660).
UDP-glucose <=> UDP-glucuronate. Reaction R00286: UDP-glucose + H2O + 2 NAD+ <=> UDP-glucuronate + 2 NADH + 2 H+ [EC 1.1.1.22]. Catalysed by UDPglucose 6-dehydrogenase (UGDH, ugd, K00012).
Trithionate <=> HSO3-. Reaction R00295: Trithionate + HO- + NAD+ + 2 H2O <=> 3 HSO3- + NADH + H+ [EC 1.8.1.22]. Catalysed by dissimilatory sulfite reductase alpha subunit (dsrA, K11180); dissimilatory sulfite reductase beta subunit (dsrB, K11181); dissimilatory sulfite reductase flavoprotein subunit (dsrL, K27196).
4-Carboxy-4-hydroxy-2-oxoadipate <=> Pyruvate + Oxaloacetate. Reaction R00350: 4-Carboxy-4-hydroxy-2-oxoadipate <=> Oxaloacetate + Pyruvate [EC 4.1.3.17]. Catalysed by 4-hydroxy-4-methyl-2-oxoglutarate aldolase (ligK, galC, K10218).
O-Phospho-L-serine <=> L-Serine. Reaction R00582: O-Phospho-L-serine + H2O <=> L-Serine + Orthophosphate [EC 3.1.3.3]. Catalysed by phosphoserine phosphatase (serB, PSPH, K01079); phosphoserine / homoserine phosphotransferase (thrH, K02203); phosphoserine phosphatase (psp, K22305).
Dichloromethane <=> Formaldehyde. Reaction R00603: Dichloromethane + H2O <=> Formaldehyde + 2 Hydrochloric acid [EC 4.5.1.3]. Catalysed by dichloromethane dehalogenase (dcmA, K17070).
L-Methionine <=> S-Methyl-L-methionine. Reaction R00649: S-Adenosyl-L-methionine + L-Methionine <=> S-Adenosyl-L-homocysteine + S-Methyl-L-methionine [EC 2.1.1.12]. Catalysed by methionine S-methyltransferase (mmtN, K28064).
Reaction R13449: S-Methyl-L-methionine <=> 3-Aminopropyl(dimethyl)sulfanium.
(R)-Lactate <=> Pyruvate. Reaction R00704: (R)-Lactate + NAD+ <=> Pyruvate + NADH + H+ [EC 1.1.1.28]. Catalysed by D-lactate dehydrogenase (quinone) (dld, K03777); D-lactate dehydrogenase (ldhA, K03778).
Ethanol <=> Acetaldehyde. Reaction R00746: Ethanol + NADP+ <=> Acetaldehyde + NADPH + H+ [EC 1.1.1.2, 1.1.1.71]. Catalysed by alcohol dehydrogenase (NADP+) (AKR1A1, adh, K00002); alcohol/geraniol dehydrogenase (NADP+) (ahr, K12957); alcohol dehydrogenase (NADP+) (yahK, K13979).
Ethanol <=> Acetaldehyde. Reaction R00754: Ethanol + NAD+ <=> Acetaldehyde + NADH + H+ [EC 1.1.1.1, 1.1.1.71]. Catalysed by alcohol dehydrogenase (ADH, K00001); S-(hydroxymethyl)glutathione dehydrogenase / alcohol dehydrogenase (frmA, ADH5, K00121); alcohol dehydrogenase (eutG, K04022); acetaldehyde dehydrogenase / alcohol dehydrogenase (adhE, K04072); alcohol dehydrogenase, propanol-preferring (adhP, K13953); alcohol dehydrogenase (yiaY, K13954); alcohol dehydrogenase class-P (ADH1, K18857); alcohol / (R,R)-butanediol / aldehyde dehydrogenase (adh, K28615).
D-Fructose <=> D-Fructose 1-phosphate. Reaction R00866: ATP + D-Fructose <=> ADP + D-Fructose 1-phosphate [EC 2.7.1.3]. Catalysed by ketohexokinase (KHK, K00846); ketohexokinase (khk, K27475).
D-Fructose 1-phosphate <=> Glycerone phosphate. Reaction R02568: D-Fructose 1-phosphate <=> Glycerone phosphate + D-Glyceraldehyde [EC 4.1.2.13]. Catalysed by fructose 1,6-bisphosphate aldolase/phosphatase (fbp, K01622); fructose-bisphosphate aldolase, class I (ALDO, K01623); fructose-bisphosphate aldolase, class II (FBA, fbaA, K01624); fructose-bisphosphate aldolase, class I (fbaB, K11645); fructose-bisphosphate aldolase / 6-deoxy-5-ketofructose 1-phosphate synthase (K16305); fructose-bisphosphate aldolase / 2-amino-3,7-dideoxy-D-threo-hept-6-ulosonate synthase (K16306).
D-Glucose 1-phosphate <=> alpha-D-Glucose. Reaction R00947: D-Glucose 1-phosphate + H2O <=> alpha-D-Glucose + Orthophosphate [EC 3.1.3.10]. Catalysed by glucose-1-phosphatase (agp, K01085); glucose-1-phosphatase (yihX, K20866).
Reaction R01602: alpha-D-Glucose <=> beta-D-Glucose [EC 5.1.3.3]. Catalysed by aldose 1-epimerase (galM, GALM, K01785).
beta-D-Glucose <=> D-Glucono-1,5-lactone. Reaction R01520: beta-D-Glucose + NAD+ <=> D-Glucono-1,5-lactone + NADH + H+ [EC 1.1.1.47]. Catalysed by glucose 1-dehydrogenase (gdh, K00034).
D-Glucono-1,5-lactone <=> D-Gluconic acid. Reaction R01519: D-Glucono-1,5-lactone + H2O <=> D-Gluconic acid [EC 3.1.1.17]. Catalysed by gluconolactonase (gnl, RGN, K01053).
beta-D-Glucose <=> D-Glucono-1,5-lactone. Reaction R01521: beta-D-Glucose + NADP+ <=> D-Glucono-1,5-lactone + NADPH + H+ [EC 1.1.1.47]. Catalysed by glucose 1-dehydrogenase (gdh, K00034).
beta-D-Glucose <=> D-Glucono-1,5-lactone. Reaction R01522: beta-D-Glucose + Oxygen <=> D-Glucono-1,5-lactone + Hydrogen peroxide [EC 1.1.3.4, 1.1.3.5]. Catalysed by hexose oxidase (HOX, K21840); glucose oxidase (GOX, K28748).
beta-D-Glucose <=> beta-D-Glucose 6-phosphate. Reaction R01600: ATP + beta-D-Glucose <=> ADP + beta-D-Glucose 6-phosphate [EC 2.7.1.1, 2.7.1.2]. Catalysed by hexokinase (HK, K00844); glucokinase (glk, K00845); glucokinase (GCK, K12407); glucokinase (glk, K25026).
beta-D-Glucose <=> beta-D-Glucose 6-phosphate. Reaction R02187: Polyphosphate + beta-D-Glucose <=> Polyphosphate + beta-D-Glucose 6-phosphate [EC 2.7.1.63]. Catalysed by polyphosphate glucokinase (ppgK, K00886).
beta-D-Glucose <=> beta-D-Glucose 6-phosphate. Reaction R09086: beta-D-Glucose + ADP <=> beta-D-Glucose 6-phosphate + AMP [EC 2.7.1.147]. Catalysed by ADP-dependent phosphofructokinase/glucokinase (pfkC, K00918); ADP-dependent glucokinase (ADPGK, K08074).
alpha-D-Glucose <=> alpha-D-Glucose 6-phosphate. Reaction R01786: ATP + alpha-D-Glucose <=> ADP + alpha-D-Glucose 6-phosphate [EC 2.7.1.1, 2.7.1.2]. Catalysed by hexokinase (HK, K00844); glucokinase (glk, K00845); glucokinase (GCK, K12407); glucokinase (glk, K25026).
alpha-D-Glucose <=> alpha-D-Glucose 6-phosphate. Reaction R02189: Polyphosphate + alpha-D-Glucose <=> Polyphosphate + alpha-D-Glucose 6-phosphate [EC 2.7.1.63]. Catalysed by polyphosphate glucokinase (ppgK, K00886).
alpha-D-Glucose <=> alpha-D-Glucose 6-phosphate. Reaction R09085: alpha-D-Glucose + ADP <=> alpha-D-Glucose 6-phosphate + AMP [EC 2.7.1.147]. Catalysed by ADP-dependent phosphofructokinase/glucokinase (pfkC, K00918); ADP-dependent glucokinase (ADPGK, K08074).
Reaction R00959: D-Glucose 1-phosphate <=> alpha-D-Glucose 6-phosphate [EC 5.4.2.2, 5.4.2.5]. Catalysed by phosphoglucomutase (pgm, K01835); phosphomannomutase / phosphoglucomutase (pmm-pgm, K15778); phosphoglucomutase / phosphopentomutase (PGM2, K15779).
2-Chlorobenzoate <=> Catechol. Reaction R01033: 2-Chlorobenzoate + Oxygen + NADH <=> Cl- + Catechol + NAD+ + CO2 [EC 1.14.12.13]. Catalysed by 2-halobenzoate 1,2-dioxygenase large subunit (cbdA, K08686); 2-halobenzoate 1,2-dioxygenase small subunit (cbdB, K20808); 2-halobenzoate 1,2-dioxygenase electron transfer component (cbdC, K20809).
Butanal <=> Butanoyl-CoA. Reaction R01172: Butanal + CoA + NAD+ <=> Butanoyl-CoA + NADH + H+ [EC 1.2.1.10, 1.2.1.57, 1.2.1.87]. Catalysed by acetaldehyde dehydrogenase (acetylating) (K00132); acetaldehyde dehydrogenase / alcohol dehydrogenase (adhE, K04072); acetaldehyde dehydrogenase (mhpF, K04073); acetaldehyde/propanal dehydrogenase (bphJ, xylQ, K18366).
Butanoyl-CoA <=> Crotonoyl-CoA. Reaction R01171: Butanoyl-CoA + NAD+ <=> Crotonoyl-CoA + NADH + H+ [EC 1.3.1.44]. Catalysed by enoyl-[acyl-carrier protein] reductase / trans-2-enoyl-CoA reductase (NAD+) (fabV, ter, K00209).
Butanoyl-CoA <=> Crotonoyl-CoA. Reaction R01175: Butanoyl-CoA + FAD <=> FADH2 + Crotonoyl-CoA [EC 1.3.3.6, 1.3.8.1, 1.3.8.7, 1.3.99.-]. Catalysed by butyryl-CoA dehydrogenase (ACADS, bcd, K00248).
Butanoyl-CoA <=> Crotonoyl-CoA. Reaction R09738: Butanoyl-CoA + NADP+ <=> Crotonoyl-CoA + NADPH + H+ [EC 1.3.1.86]. Catalysed by crotonyl-CoA reductase (ccrA, K17829).
myo-Inositol <=> 2,4,6/3,5-Pentahydroxycyclohexanone. Reaction R01183: myo-Inositol + NAD+ <=> 2,4,6/3,5-Pentahydroxycyclohexanone + NADH + H+ [EC 1.1.1.18]. Catalysed by myo-inositol 2-dehydrogenase / D-chiro-inositol 1-dehydrogenase (iolG, K00010).
2,4,6/3,5-Pentahydroxycyclohexanone <=> 3D-3,5/4-Trihydroxycyclohexane-1,2-dione. Reaction R02782: 2,4,6/3,5-Pentahydroxycyclohexanone <=> 3D-3,5/4-Trihydroxycyclohexane-1,2-dione + H2O [EC 4.2.1.44]. Catalysed by inosose dehydratase (iolE, K03335).
3D-3,5/4-Trihydroxycyclohexane-1,2-dione <=> 5-Deoxy-D-glucuronate. Reaction R08603: 3D-3,5/4-Trihydroxycyclohexane-1,2-dione + H2O <=> 5-Deoxy-D-glucuronate [EC 3.7.1.22]. Catalysed by 3D-(3,5/4)-trihydroxycyclohexane-1,2-dione acylhydrolase (decyclizing) (iolD, K03336).
Reaction R08503: 5-Deoxy-D-glucuronate <=> 2-Deoxy-5-keto-D-gluconic acid [EC 5.3.1.30]. Catalysed by 5-deoxy-glucuronate isomerase (iolB, K03337).
2-Deoxy-5-keto-D-gluconic acid <=> 2-Deoxy-5-keto-D-gluconic acid 6-phosphate. Reaction R05661: 2-Deoxy-5-keto-D-gluconic acid + ATP <=> 2-Deoxy-5-keto-D-gluconic acid 6-phosphate + ADP [EC 2.7.1.92]. Catalysed by 5-dehydro-2-deoxygluconokinase (iolC, K03338).
2-Deoxy-5-keto-D-gluconic acid 6-phosphate <=> Glycerone phosphate. Reaction R05378: 2-Deoxy-5-keto-D-gluconic acid 6-phosphate <=> 3-Oxopropanoate + Glycerone phosphate [EC 4.1.2.29]. Catalysed by 6-phospho-5-dehydro-2-deoxy-D-gluconate aldolase (iolJ, K03339).
4-Methoxybenzoate <=> 4-Hydroxybenzoate. Reaction R01306: 4-Methoxybenzoate + Reduced acceptor + Oxygen <=> 4-Hydroxybenzoate + Formaldehyde + Acceptor + H2O [EC 1.14.99.15]. Catalysed by 4-methoxybenzoate monooxygenase (O-demethylating) (CYP199A2, K22553).
Benzoyl phosphate <=> Benzoate. Reaction R01421: Benzoyl phosphate + H2O <=> Benzoate + Orthophosphate [EC 3.6.1.7]. Catalysed by acylphosphatase (acyP, K01512).
Cholesterol <=> Cholest-4-en-3-one. Reaction R01459: Cholesterol + Oxygen <=> Cholest-4-en-3-one + Hydrogen peroxide [EC 1.1.3.6]. Catalysed by cholesterol oxidase (choD, K03333).
Cholest-4-en-3-one <=> Delta4-Dafachronic acid. Reaction R11357: Cholest-4-en-3-one + 6 Reduced ferredoxin + 6 H+ + 3 Oxygen <=> Delta4-Dafachronic acid + 6 Oxidized ferredoxin + 4 H2O [EC 1.14.15.29]. Catalysed by cholest-4-en-3-one 26-monooxygenase (CYP125A, K15981).
Delta4-Dafachronic acid <=> (25S)-3-Oxocholest-4-en-26-oyl-CoA. Reaction R10770: ATP + Delta4-Dafachronic acid + CoA <=> AMP + Diphosphate + (25S)-3-Oxocholest-4-en-26-oyl-CoA [EC 6.2.1.42]. Catalysed by 3-oxocholest-4-en-26-oate---CoA ligase (fadD19, K18688).
(25S)-3-Oxocholest-4-en-26-oyl-CoA <=> 3-Oxocholest-4,24-dien-26-oyl-CoA. Reaction R13463: (25S)-3-Oxocholest-4-en-26-oyl-CoA + Acceptor <=> 3-Oxocholest-4,24-dien-26-oyl-CoA + Reduced acceptor [EC 1.3.99.-]. Catalysed by 3-oxocholest-4-en-26-oyl-CoA dehydrogenase alpha subunit (fadE26, K22818); 3-oxocholest-4-en-26-oyl-CoA dehydrogenase beta subunit (fadE27, K22819).
Cholest-4-en-3-one <=> (25R)-3-Oxocholest-4-en-26-oate. Reaction R11361: Cholest-4-en-3-one + 6 Reduced [2Fe-2S] ferredoxin + 3 Oxygen <=> (25R)-3-Oxocholest-4-en-26-oate + 6 Oxidized [2Fe-2S] ferredoxin + 4 H2O [EC 1.14.15.28]. Catalysed by cholest-4-en-3-one 26-monooxygenase (CYP142, K16046).
(25R)-3-Oxocholest-4-en-26-oate <=> (25R)-3-Oxocholest-4-en-26-oyl-CoA. Reaction R13461: (25R)-3-Oxocholest-4-en-26-oate + ATP + CoA <=> (25R)-3-Oxocholest-4-en-26-oyl-CoA + AMP + Diphosphate [EC 6.2.1.42]. Catalysed by 3-oxocholest-4-en-26-oate---CoA ligase (fadD19, K18688).
D-Glucuronate <=> D-Glucuronate 1-phosphate. Reaction R01476: ATP + D-Glucuronate <=> ADP + D-Glucuronate 1-phosphate [EC 2.7.1.43]. Catalysed by glucuronokinase (GLCAK, K16190).
D-Glucuronate 1-phosphate <=> UDP-glucuronate. Reaction R01381: UTP + D-Glucuronate 1-phosphate <=> Diphosphate + UDP-glucuronate [EC 2.7.7.44, 2.7.7.64]. Catalysed by UDP-sugar pyrophosphorylase (USP, K12447).
Reaction R01482: D-Glucuronate <=> D-Fructuronate [EC 5.3.1.12]. Catalysed by glucuronate isomerase (uxaC, K01812).
Pyridoxine <=> Pyridoxal. Reaction R01708: Pyridoxine + NADP+ <=> Pyridoxal + NADPH + H+ [EC 1.1.1.65]. Catalysed by pyridoxine 4-dehydrogenase (K05275).
Pyridoxal <=> 4-Pyridoxolactone. Reaction R01707: Pyridoxal + NAD+ <=> 4-Pyridoxolactone + NADH + H+ [EC 1.1.1.107]. Catalysed by pyridoxal 4-dehydrogenase (pldh, K18609).
4-Pyridoxolactone <=> 4-Pyridoxate. Reaction R02992: 4-Pyridoxolactone + H2O <=> 4-Pyridoxate [EC 3.1.1.27]. Catalysed by 4-pyridoxolactonase (pdla, K18610).
4-Pyridoxate <=> 2-Methyl-3-hydroxy-5-formylpyridine-4-carboxylate. Reaction R02993: 4-Pyridoxate + Acceptor <=> 2-Methyl-3-hydroxy-5-formylpyridine-4-carboxylate + Reduced acceptor [EC 1.1.99.42]. Catalysed by 4-pyridoxate dehydrogenase (K18611).
Pyridoxal <=> 4-Pyridoxate. Reaction R01709: Pyridoxal + Oxygen + H2O <=> 4-Pyridoxate + Hydrogen peroxide [EC 1.2.3.1, 1.2.3.8]. Catalysed by aldehyde oxidase (AOX, K00157).
Pyridoxamine <=> Pyridoxal. Reaction R01710: Pyridoxamine + H2O + Oxygen <=> Pyridoxal + Ammonia + Hydrogen peroxide [EC 1.4.3.5]. Catalysed by pyridoxamine 5'-phosphate oxidase (pdxH, PNPO, K00275); pyridoxal 5'-phosphate synthase / NAD(P)H-hydrate epimerase (PPOX, K23998).
